# hydroxycinnamate reductase
EC 1.3.1.130
Also called: hcrA (gene name); hcrB (gene name); hcrF (gene name); par1 (gene name); crdA (gene name); crdB (gene name)

Orthologs:
* hydroxycinnamate reductase subunit B (hcrB, crdB, K29169)
* hydroxycinnamate reductase (hcrF, K29170)
